Pathway figure: MYCN-dependent apoptosis and the MDM2–p53 pathway
Paper: Molecular mechanisms of MYCN-dependent apoptosis and the MDM2–p53 pathway: an Achille’s heel to be exploited for the therapy of MYCN-amplified neuroblastoma. Marialaura Petroni, et al. Front Oncol. 2012;2:141. PMC3470040, F1
Text mining of the figure suggests these Homo sapiens genes: BMI1, MYCN, MDM2, HIPK2, HMGA1
Text mining of the figure suggests these Mus musculus genes: Mycn, Mdm2, Hipk2, Hmga1

Caption: The MDM2–p53 pathway, the apoptosis-sensitive phenotype induced by MYCN and their modulation by Nutlin-3, in neuroblastoma cells. p53 is rarely mutated in neuroblastoma. Rather, its inactivation occurs at the functional level, mostly via increased MDM2 activity (A). When p53 is uncoupled from MDM2 (by means of Nutlin-3) an unmodified p53 accumulates in MYCN single copy cells, driving them mostly into a reversible cell cycle arrest (B). MYCN overexpression and MNA amplification lead to dramatic changes in multiple components of the MDM2–p53 pathways, modulating both pro- and antiapoptotic factors in a coordinated fashion, which does not result in cell growth inhibition or apoptosis, but rather in an apoptosis-sensitive phenotype, which strongly depends on p53 and HIPK2 and can be easily recruited by several sources of stress (C). In MNA cells, Nutlin-3 not only uncouples p53 from the MDM2 inhibition, but also leads to strong HIPK2 induction and consequently to commitment of p53 toward apoptosis (D).
